Relations of Homo sapiens PRKCI in INOH, through Pathway Commons
The pairs below are inferred automatically from reactions and complexes. Any citations are for those, not for the pair itself. Where INOH names a whole class, such as kinases, every member is listed, tested or not.

PRKCI controls phosphorylation of AKT1 [PMID 15996891, 16303314]; AKT2 [PMID 15996891, 16303314]; AKT3 [PMID 15996891, 16303314].